2-Oxohept-3-enedioate + H2O <=> 4-Hydroxy-2-oxo-heptanedioate
KEGG reaction R04131

[Equation]
2-Oxohept-3-enedioate + H2O <=> 4-Hydroxy-2-oxo-heptanedioate

[Compounds]
- H2O (C00001, H2O)
- 2-Oxohept-3-enedioate (C03063, C7H8O5)
- 4-Hydroxy-2-oxo-heptanedioate (C05601, C7H10O6)

[Substrate-product pairs]
- 2-Oxohept-3-enedioate / 4-Hydroxy-2-oxo-heptanedioate (RC01095)

[Enzymes]
- (EC 4.2.1.-)
